BioModels MODEL1111240000: Huthmacher2010_MetabolicNetwork_P.falciparum (part 6 of 9)

Publication: PMID 20807400

This model is from the article:
Antimalarial drug targets in Plasmodium falciparum predicted by stage-specific metabolic network analysis.
Huthmacher C, Hoppe A, Bulik S, Holzhütter HG. BMC Syst Biol. 2010 Aug 31;4:120. 20807400 ,
Abstract:
BACKGROUND:
Despite enormous efforts to combat malaria the disease still afflicts up to half a billion people each year of which more than one million die. Currently no approved vaccine is available and resistances to antimalarials are widely spread. Hence, new antimalarial drugs are urgently needed. RESULTS:
Here, we present a computational analysis of the metabolism of Plasmodium falciparum, the deadliest malaria pathogen. We assembled a compartmentalized metabolic model and predicted life cycle stage specific metabolism with the help of a flux balance approach that integrates gene expression data. Predicted metabolite exchanges between parasite and host were found to be in good accordance with experimental findings when the parasite's metabolic network was embedded into that of its host (erythrocyte). Knock-out simulations identified 307 indispensable metabolic reactions within the parasite. 35 out of 57 experimentally demonstrated essential enzymes were recovered and another 16 enzymes, if additionally the assumption was made that nutrient uptake from the host cell is limited and all reactions catalyzed by the inhibited enzyme are blocked. This predicted set of putative drug targets, shown to be enriched with true targets by a factor of at least 2.75, was further analyzed with respect to homology to human enzymes, functional similarity to therapeutic targets in other organisms and their predicted potency for prophylaxis and disease treatment. CONCLUSIONS:
The results suggest that the set of essential enzymes predicted by our flux balance approach represents a promising starting point for further drug development.

474. T291: tRNA(Cys) [cytosol] <=> tRNA(Cys) [mitochondrion]
475. T337: Dimethylallyl diphosphate [apicoplast] <=> Dimethylallyl diphosphate [cytosol]
476. R04957_a: Hexanoyl-[acp] + Malonyl-[acyl-carrier protein] [apicoplast] <=> CO2 [apicoplast] + Acyl-carrier protein [apicoplast] + 3-Oxooctanoyl-[acp]
477. R02018_c: dUDP [cytosol] + H2O [cytosol] + Oxidized thioredoxin [cytosol] <=> UDP [cytosol] + Thioredoxin [cytosol]
478. T249: Cholesterol [cytosol] <=> Cholesterol [apicoplast]
479. R00243_a: L-Glutamate [apicoplast] + NAD+ [apicoplast] + H2O [apicoplast] <=> NADH [apicoplast] + H+ [apicoplast] + NH3 [apicoplast] + 2-Oxoglutarate [apicoplast]
480. T224: CTP [cytosol] <=> CTP [nucleus]
481. R02029_c: Phosphatidylglycerophosphate + H2O [cytosol] <=> Orthophosphate [cytosol] + Phosphatidylglycerol [cytosol]
482. R07034_a: 5(S)-HPETE [apicoplast] + 2 Glutathione [apicoplast] <=> 5(S)-HETE [apicoplast] + Glutathione disulfide [apicoplast] + H2O [apicoplast]
483. R04810_a: NAD+ [apicoplast] + 3alpha,7alpha,24-Trihydroxy-5beta-cholestanoyl-CoA <=> NADH [apicoplast] + H+ [apicoplast] + 3alpha,7alpha-Dihydroxy-5beta-24-oxocholestanoyl-CoA [apicoplast]
484. R04920_c: 1,2-Diacyl-sn-glycerol [cytosol] + CMP-2-aminoethylphosphonate [cytosol] <=> Diacylglyceryl-2-aminoethylphosphonate + CMP [cytosol]
485. T344: Sulfite [cytosol] <=> Sulfite [mitochondrion]
486. R03955_a: Xanthurenic acid [apicoplast] <=> 8-Methoxykynurenate [apicoplast]
487. T241: tRNA(Met) [nucleus] <=> tRNA(Met) [cytosol]
488. T395: UDP [cytosol] <=> UDP [apicoplast]
489. R03662_a: tRNA(Ser) [apicoplast] + L-Serine [apicoplast] + ATP [apicoplast] <=> AMP [apicoplast] + Pyrophosphate [apicoplast] + L-Seryl-tRNA(Ser) [apicoplast]
490. R03650_a: tRNA(Cys) [apicoplast] + L-Cysteine [apicoplast] + ATP [apicoplast] <=> L-Cysteinyl-tRNA(Cys) [apicoplast] + AMP [apicoplast] + Pyrophosphate [apicoplast]
491. R04747_c: Acetyl-CoA [cytosol] + Hexanoyl-CoA <=> CoA [cytosol] + 3-Oxooctanoyl-CoA
492. T138: Orthophosphate [apicoplast] + Glycerone phosphate [cytosol] <=> Orthophosphate [cytosol] + Glycerone phosphate [apicoplast]
493. R02300_c: 5-Formyltetrahydrofolate [cytosol] <=> 5,10-Methenyltetrahydrofolate [cytosol] + H2O [cytosol]
494. R04990_m: 2-Octaprenyl-6-methoxy-1,4-benzoquinone + S-Adenosyl-L-methionine [mitochondrion] <=> S-Adenosyl-L-homocysteine [mitochondrion] + 2-Octaprenyl-3-methyl-6-methoxy-1,4-benzoquinone
495. R07459_c: ATP [cytosol] + C15810 [cytosol] <=> C15813 [cytosol] + Pyrophosphate [cytosol]
496. T74: HCO3- [cytosol] + Cl- [cytosol_host] <=> HCO3- [cytosol_host] + Cl- [cytosol]
497. T8: Xanthine [cytosol_host] <=> Xanthine [cytosol]
498. T327: Dephospho-CoA [cytosol] <=> Dephospho-CoA [apicoplast]
499. R00432_m: CoA [mitochondrion] + GTP [mitochondrion] + Succinate <=> Orthophosphate [mitochondrion] + GDP [mitochondrion] + Succinyl-CoA [mitochondrion]
500. R07461_m: C15813 [mitochondrion] + C15812 [mitochondrion] <=> C15814 [mitochondrion]
501. Q00111_c: 5 ATP [cytosol] + 5-Methyltetrahydrofolate + 5 L-Glutamate [cytosol] <=> 5-methyltetrahydrofolate polyglutamate + 5 Orthophosphate [cytosol] + 5 ADP [cytosol]
502. R03661_a: L-Proline [apicoplast] + tRNA(Pro) [apicoplast] + ATP [apicoplast] <=> AMP [apicoplast] + L-Prolyl-tRNA(Pro) [apicoplast] + Pyrophosphate [apicoplast]
503. R06607_c: Genistein [cytosol] + NADPH [cytosol] + H+ [cytosol] + Oxygen [cytosol] <=> H2O [cytosol] + 2'-Hydroxygenistein [cytosol] + NADP+ [cytosol]
504. T66: ATP [cytosol] + Magnesium [cytosol_host] <=> Magnesium [cytosol] + Orthophosphate [cytosol] + ADP [cytosol]
505. R00248_c: H2O [cytosol] + NADP+ [cytosol] + L-Glutamate [cytosol] <=> NADPH [cytosol] + 2-Oxoglutarate [cytosol] + H+ [cytosol] + NH3 [cytosol]
506. R05201_a: 2-Hydroxypropylphosphonate [apicoplast] + Aquacob(III)alamin [apicoplast] <=> Phosphonoacetaldehyde [apicoplast] + H+ [apicoplast] + H2O [apicoplast] + Methylcobalamin [apicoplast]
507. R01055_a: D-Ribose 5-phosphate [apicoplast] + Uracil [apicoplast] <=> Pseudouridine 5'-phosphate [apicoplast] + H2O [apicoplast]
508. T115: GMP [endoplasmic_reticulum] + GDP-mannose [cytosol] <=> GMP [cytosol] + GDP-mannose [endoplasmic_reticulum]
509. R02024_c: dCDP [cytosol] + H2O [cytosol] + Oxidized thioredoxin [cytosol] <=> Thioredoxin [cytosol] + CDP [cytosol]
510. R00200_c: ATP [cytosol] + Pyruvate [cytosol] <=> Phosphoenolpyruvate [cytosol] + ADP [cytosol]
511. R03416_c: H2O [cytosol] + 1-Acyl-sn-glycero-3-phosphoethanolamine [cytosol] <=> Fatty acid [cytosol] + sn-glycero-3-Phosphoethanolamine [cytosol]
512. T292: tRNA(Gln) [cytosol] <=> tRNA(Gln) [mitochondrion]
513. T140: Glycine [cytosol] + H+ [cytosol] <=> Glycine [apicoplast] + H+ [apicoplast]
514. R05332_c: Acetyl-CoA [cytosol] + alpha-D-Glucosamine 1-phosphate <=> CoA [cytosol] + N-Acetyl-alpha-D-glucosamine 1-phosphate
515. R02325_c: dCTP [cytosol] + H2O [cytosol] <=> NH3 [cytosol] + dUTP [cytosol]
516. R02030_m: Phosphatidylglycerol [mitochondrion] + CDP-diacylglycerol [mitochondrion] <=> Cardiolipin [mitochondrion] + CMP [mitochondrion]
517. R03665_a: L-Valine [apicoplast] + ATP [apicoplast] + tRNA(Val) [apicoplast] <=> AMP [apicoplast] + Pyrophosphate [apicoplast] + L-Valyl-tRNA(Val) [apicoplast]
518. R01082_c: (S)-Malate [cytosol] <=> H2O [cytosol] + Fumarate [cytosol]
519. T14: L-Arginine [cytosol_host] <=> L-Arginine [cytosol]
520. R03719_c: Choloyl-CoA + Propanoyl-CoA [cytosol] <=> CoA [cytosol] + 3alpha,7alpha,12alpha-Trihydroxy-5beta-24-oxocholestanoyl-CoA [cytosol]
521. R02000_c: NAD+ [cytosol] + Reduced rubredoxin <=> Oxidized rubredoxin + H+ [cytosol] + NADH [cytosol]
522. R04764_m: 2-Hydroxyestradiol-17beta [mitochondrion] + S-Adenosyl-L-methionine [mitochondrion] <=> S-Adenosyl-L-homocysteine [mitochondrion] + 2-Methoxyestradiol-17beta [mitochondrion]
523. R01496_c: Sphingosine + Acyl-CoA [cytosol] <=> CoA [cytosol] + N-Acylsphingosine [cytosol]
524. Q00024_c: N-D-Ribosylpurine + Arsenate ion <=> ribose-1-arsenate + Purine
525. Q00112_c: 5,10-methenyl-H4PteGlu(n) + H2O [cytosol] <=> 10-Formyltetrahydrofolylpolyglutamate + H+ [cytosol]
526. R03157_c: 3-Hydroxypropionyl-CoA + Orthophosphate [cytosol] + ADP [cytosol] <=> ATP [cytosol] + CoA [cytosol] + 3-Hydroxypropanoate
527. R03646_m: tRNA(Arg) [mitochondrion] + L-Arginine [mitochondrion] + ATP [mitochondrion] <=> Pyrophosphate [mitochondrion] + AMP [mitochondrion] + L-Arginyl-tRNA(Arg) [mitochondrion]
528. T311: tRNA(Cys) [cytosol] <=> tRNA(Cys) [apicoplast]
529. Q00170_n: 0.29 UTP [nucleus] + 0.28 GTP [nucleus] + 0.21 ATP [nucleus] + 0.22 CTP [nucleus] <=> Pyrophosphate [nucleus] + tRNA(Lys) [nucleus]
530. R00764_c: Pyrophosphate [cytosol] + D-Fructose 6-phosphate [cytosol] <=> D-Fructose 1,6-bisphosphate + Orthophosphate [cytosol]
531. R00093_c: NAD+ [cytosol] + 2 L-Glutamate [cytosol] <=> L-Glutamine [cytosol] + 2-Oxoglutarate [cytosol] + H+ [cytosol] + NADH [cytosol]
532. R00727_m: CoA [mitochondrion] + Succinate + ITP [mitochondrion] <=> Orthophosphate [mitochondrion] + Succinyl-CoA [mitochondrion] + IDP [mitochondrion]
533. Q00118_c: Octadecanoic acid [cytosol] + CoA [cytosol] + ATP [cytosol] <=> Pyrophosphate [cytosol] + AMP [cytosol] + Stearoyl-CoA [cytosol]
534. R00277_c: Pyridoxamine phosphate + H2O [cytosol] + Oxygen [cytosol] <=> H2O2 [cytosol] + NH3 [cytosol] + Pyridoxal phosphate
535. R01977_m: NADP+ [mitochondrion] + (R)-3-Hydroxybutanoyl-CoA [mitochondrion] <=> Acetoacetyl-CoA [mitochondrion] + NADPH [mitochondrion] + H+ [mitochondrion]
536. T201: L-Isoleucine [food_vacuole] <=> L-Isoleucine [cytosol]
537. Q00088_a: CoA [apicoplast] + ATP [apicoplast] + Octanoic acid [apicoplast] <=> AMP [apicoplast] + Pyrophosphate [apicoplast] + Octanoyl-CoA [apicoplast]
538. R08224_c: C16638_c + Selenophosphate <=> Pyrophosphate [cytosol] + L-Selenocysteinyl-tRNA
539. Q00142_er: Oxygen [endoplasmic_reticulum] + Palmitoyl-CoA [endoplasmic_reticulum] + 2 Ferrocytochrome b5 [endoplasmic_reticulum] + 2 H+ [endoplasmic_reticulum] <=> 2 H2O [endoplasmic_reticulum] + (9Z)-Hexadecenoyl-CoA [endoplasmic_reticulum] + 2 Ferricytochrome b5 [endoplasmic_reticulum]
540. R00268_m: Oxalosuccinate <=> CO2 [mitochondrion] + 2-Oxoglutarate [mitochondrion]
541. Q00079_c: FAD [cytosol] + L-Proline [cytosol] <=> FADH2 [cytosol] + (S)-1-Pyrroline-5-carboxylate
542. R04812_a: NAD+ [apicoplast] + 3alpha,7alpha,12alpha,24-Tetrahydroxy-5beta-cholestanoyl-CoA <=> NADH [apicoplast] + 3alpha,7alpha,12alpha-Trihydroxy-5beta-24-oxocholestanoyl-CoA [apicoplast] + H+ [apicoplast]
543. R00462_c: L-Lysine [cytosol] <=> Cadaverine + CO2 [cytosol]
544. R00842_a: sn-Glycerol 3-phosphate [apicoplast] + NAD+ [apicoplast] <=> NADH [apicoplast] + H+ [apicoplast] + Glycerone phosphate [apicoplast]
545. R02480_m: Cytochrome c [mitochondrion] <=> Heme [mitochondrion] + Apocytochrome c
546. R00335_a: GTP [apicoplast] + H2O [apicoplast] <=> Orthophosphate [apicoplast] + GDP [apicoplast]
547. T185: Glutathione [cytosol] <=> Glutathione [mitochondrion]
548. R01224_c: 5-Methyltetrahydrofolate + NADP+ [cytosol] <=> 5,10-Methylenetetrahydrofolate [cytosol] + NADPH [cytosol] + H+ [cytosol]
549. R01152_c: N-Carbamoylputrescine + H2O [cytosol] <=> CO2 [cytosol] + NH3 [cytosol] + Putrescine [cytosol]
550. R01066_c: 2-Deoxy-D-ribose 5-phosphate <=> (2R)-2-Hydroxy-3-(phosphonooxy)-propanal [cytosol] + Acetaldehyde
551. T335: Orotate [mitochondrion] <=> Orotate [cytosol]
552. R03223_c: 2-Methyl-4-amino-5-hydroxymethylpyrimidine diphosphate + 4-Methyl-5-(2-phosphoethyl)-thiazole [cytosol] <=> Pyrophosphate [cytosol] + Thiamin monophosphate
553. T226: UTP [cytosol] <=> UTP [nucleus]
554. R00894_c: ATP [cytosol] + L-Cysteine [cytosol] + L-Glutamate [cytosol] <=> Orthophosphate [cytosol] + ADP [cytosol] + gamma-L-Glutamyl-L-cysteine
555. T199: L-Valine [food_vacuole] <=> L-Valine [cytosol]
556. T354: S-Adenosyl-L-homocysteine [apicoplast] <=> S-Adenosyl-L-homocysteine [cytosol]
557. R00371_m: Glycine [mitochondrion] + Acetyl-CoA [mitochondrion] <=> CoA [mitochondrion] + L-2-Amino-3-oxobutanoic acid
558. R00939_c: Tetrahydrofolate [cytosol] + NADP+ [cytosol] <=> NADPH [cytosol] + Dihydrofolate + H+ [cytosol]
559. R01800_a: CDP-diacylglycerol [apicoplast] + L-Serine [apicoplast] <=> Phosphatidylserine [apicoplast] + CMP [apicoplast]
560. R07769_a: Lipoyl-[acp] [apicoplast] + Protein [apicoplast] <=> Protein N6-(lipoyl)lysine [apicoplast] + Acyl-carrier protein [apicoplast]
561. R00549_c: Riboflavin [cytosol] + ATP [cytosol] <=> FMN [cytosol] + ADP [cytosol]
562. Q00071_c: Stearoyl-[acyl-carrier protein] [cytosol] + Reduced ferredoxin [cytosol] + Oxygen [cytosol] <=> 2 H2O [cytosol] + Oxidized ferredoxin [cytosol] + Oleoyl-[acyl-carrier protein] [cytosol]
563. T158: ATP [cytosol] + Peptide [cytosol] <=> Orthophosphate [cytosol] + Peptide [apicoplast] + ADP [cytosol]
564. R04773_a: tRNA(Met) [apicoplast] + ATP [apicoplast] + Selenomethionine [apicoplast] <=> AMP [apicoplast] + Pyrophosphate [apicoplast] + Selenomethionyl-tRNA(Met) [apicoplast]
565. T299: tRNA(Met) [cytosol] <=> tRNA(Met) [mitochondrion]
566. T346: Sulfite [cytosol_host] <=> Sulfite [cytosol]
567. R00159_a: UTP [apicoplast] + H2O [apicoplast] <=> UDP [apicoplast] + Orthophosphate [apicoplast]
568. R01802_c: myo-Inositol + CDP-diacylglycerol [cytosol] <=> 1-Phosphatidyl-D-myo-inositol + CMP [cytosol]
569. R00084_m: 4 Porphobilinogen [mitochondrion] + H2O [mitochondrion] <=> 4 NH3 [mitochondrion] + Hydroxymethylbilane [mitochondrion]
570. R01302_c: Pyruvate [cytosol] + 4-Hydroxybenzoate [cytosol] <=> Chorismate
571. T228: tRNA(Tyr) [nucleus] <=> tRNA(Tyr) [cytosol]
572. R02569_m: Enzyme N6-(dihydrolipoyl)lysine [mitochondrion] + Acetyl-CoA [mitochondrion] <=> CoA [mitochondrion] + [Dihydrolipoyllysine-residue acetyltransferase]S-acetyldihydrolipoyllysine [mitochondrion]
573. Q00173_n: 0.31 UTP [nucleus] + 0.29 GTP [nucleus] + 0.2 ATP [nucleus] + 0.2 CTP [nucleus] <=> Pyrophosphate [nucleus] + tRNA(Pro) [nucleus]
574. R01015_a: (2R)-2-Hydroxy-3-(phosphonooxy)-propanal [apicoplast] <=> Glycerone phosphate [apicoplast]
575. R00694_c: 2-Oxoglutarate [cytosol] + L-Phenylalanine [cytosol] <=> Phenylpyruvate + L-Glutamate [cytosol]
576. R05033_c: ATP [cytosol] + Undecaprenyl-diphospho-N-acetylmuramoyl-(N-acetylglucosamine)-L-alanyl-D-glutamyl-meso-2,6-diaminopimeloyl-D-alanyl-D-alanine + NH3 [cytosol] <=> Undecaprenyl-diphospho-N-acetylmuramoyl-(N-acetylglucosamine)-L-alanyl-D-glutaminyl-meso-2,6-diaminopimeloyl-D-alanyl-D-alanine + Orthophosphate [cytosol] + ADP [cytosol]
577. R00920_c: Propanoate + CoA [cytosol] + ATP [cytosol] <=> Orthophosphate [cytosol] + ADP [cytosol] + Propanoyl-CoA [cytosol]
578. R07464_c: C15815 [cytosol] + 1-Deoxy-D-xylulose 5-phosphate [cytosol] + L-Tyrosine [cytosol] <=> 4-Methyl-5-(2-phosphoethyl)-thiazole [cytosol]
579. Q00169_n: 0.27 UTP [nucleus] + 0.26 GTP [nucleus] + 0.27 ATP [nucleus] + 0.2 CTP [nucleus] <=> Pyrophosphate [nucleus] + tRNA(Leu) [nucleus]
580. Q00146_c: XDP [cytosol] + H2O [cytosol] <=> Xanthosine 5'-phosphate [cytosol] + Orthophosphate [cytosol]
581. T294: tRNA(Gly) [cytosol] <=> tRNA(Gly) [mitochondrion]
582. Q00155_a: 0.403 dATP [apicoplast] + 0.097 dGTP [apicoplast] + 0.097 dCTP [apicoplast] + 0.403 dTTP [apicoplast] <=> DNA [apicoplast] + Pyrophosphate [apicoplast]
583. R03167_a: 2 Glutathione [apicoplast] + Lipid hydroperoxide [apicoplast] <=> Lipid [apicoplast] + Glutathione disulfide [apicoplast] + 2 H2O [apicoplast]
584. R07461_c: C15813 [cytosol] + C15812 [cytosol] <=> C15814 [cytosol]
585. T361: Hexadecanoic acid [apicoplast] <=> Hexadecanoic acid [cytosol]
586. Q00144_c: 5'-methylthioinosine + Orthophosphate [cytosol] <=> Hypoxanthine [cytosol] + S-Methyl-5-thio-D-ribose 1-phosphate
587. T106: Linoleate [cytosol_host] <=> Linoleate [cytosol]
588. T305: tRNA(Val) [cytosol] <=> tRNA(Val) [mitochondrion]
589. R07462_m: C15814 [mitochondrion] <=> C15815 [mitochondrion]
590. R01280_a: CoA [apicoplast] + Hexadecanoic acid [apicoplast] + ATP [apicoplast] <=> AMP [apicoplast] + Pyrophosphate [apicoplast] + Palmitoyl-CoA [apicoplast]
591. R03657_a: tRNA(Leu) [apicoplast] + ATP [apicoplast] + L-Leucine [apicoplast] <=> AMP [apicoplast] + Pyrophosphate [apicoplast] + L-Leucyl-tRNA [apicoplast]
592. T323: tRNA(Thr) [cytosol] <=> tRNA(Thr) [apicoplast]
593. T366: mRNA_n [nucleus] <=> mRNA_n [cytosol]
594. R06264_c: Dolichyl beta-D-glucosyl phosphate [cytosol] + G10599_c <=> G00008_c + Dolichyl phosphate [cytosol]
595. R05611_m: Pyrophosphate [mitochondrion] + all-trans-Octaprenyl diphosphate <=> Isopentenyl diphosphate [mitochondrion] + all-trans-Heptaprenyl diphosphate
596. R00578_c: L-Glutamine [cytosol] + ATP [cytosol] + H2O [cytosol] + L-Aspartate [cytosol] <=> Pyrophosphate [cytosol] + AMP [cytosol] + L-Asparagine [cytosol] + L-Glutamate [cytosol]
597. R05613_m: Isopentenyl diphosphate [mitochondrion] + all-trans-Pentaprenyl diphosphate <=> Pyrophosphate [mitochondrion] + all-trans-Hexaprenyl diphosphate
598. T95: ATP [cytosol] + H2O [cytosol] + Nitrate [cytosol_host] <=> Orthophosphate [cytosol] + ADP [cytosol] + Nitrate [cytosol]
599. R08231_c: 5-Phospho-alpha-D-ribose 1-diphosphate [cytosol] + 5-FU <=> Pyrophosphate [cytosol] + C16634_c
600. R01061_m: Orthophosphate [mitochondrion] + NAD+ [mitochondrion] + (2R)-2-Hydroxy-3-(phosphonooxy)-propanal [mitochondrion] <=> NADH [mitochondrion] + 3-Phospho-D-glyceroyl phosphate [mitochondrion] + H+ [mitochondrion]
601. R02869_c: Spermidine [cytosol] + S-Adenosylmethioninamine <=> Spermine + 5'-Methylthioadenosine
602. R03876_c: ATP [cytosol] + Protein lysine [cytosol] + Ubiquitin [cytosol] <=> Protein N-ubiquityllysine [cytosol] + Pyrophosphate [cytosol] + AMP [cytosol]
603. T275: L-Proline [cytosol] <=> L-Proline [mitochondrion]
604. T372: Geranylgeranyl diphosphate [cytosol] <=> Geranylgeranyl diphosphate [mitochondrion]
605. R04921_m: N-Acylsphingosine [mitochondrion] + CMP-2-aminoethylphosphonate [mitochondrion] <=> Ceramide 2-aminoethylphosphonate [mitochondrion] + CMP [mitochondrion]
606. T175: 5-Aminolevulinate [mitochondrion] <=> 5-Aminolevulinate [cytosol]
607. T160: ATP [cytosol] + Tripeptide [cytosol] <=> Orthophosphate [cytosol] + ADP [cytosol] + Tripeptide [apicoplast]
608. R00944_c: H2O [cytosol] + 10-Formyltetrahydrofolate <=> Tetrahydrofolate [cytosol] + Formate [cytosol]
609. T268: L-Leucine [cytosol] <=> L-Leucine [mitochondrion]
610. R07769_m: Protein [mitochondrion] + Lipoyl-[acp] [mitochondrion] <=> Acyl-carrier protein [mitochondrion] + Protein N6-(lipoyl)lysine [mitochondrion]
611. R01280_c: CoA [cytosol] + ATP [cytosol] + Hexadecanoic acid [cytosol] <=> Pyrophosphate [cytosol] + AMP [cytosol] + Palmitoyl-CoA [cytosol]
612. T121: ATP [cytosol] + H2O [cytosol] + Tripeptide [cytosol] <=> Tripeptide [endoplasmic_reticulum] + Orthophosphate [cytosol] + ADP [cytosol]
613. R00155_a: UDP [apicoplast] + H2O [apicoplast] <=> Orthophosphate [apicoplast] + UMP [apicoplast]
614. Q00154_m: Protein [mitochondrion] + Fe-S complex [mitochondrion] <=> Fe-S-protein [mitochondrion]
615. Q00171_n: 0.25 UTP [nucleus] + 0.26 GTP [nucleus] + 0.27 ATP [nucleus] + 0.22 CTP [nucleus] <=> Pyrophosphate [nucleus] + tRNA(Met) [nucleus]
616. R00104_c: NAD+ [cytosol] + ATP [cytosol] <=> NADP+ [cytosol] + ADP [cytosol]
617. Q00187_a: 0.0214 (9Z)-Hexadecenoic acid [apicoplast] + 0.3232 Hexadecanoic acid [apicoplast] + 0.2482 (9Z)-Octadecenoic acid [apicoplast] + 0.1233 Linoleate [apicoplast] + 0.1327 Octadecanoic acid [apicoplast] <=> 0.8488 Fatty acid [apicoplast]
618. T313: tRNA(Glu) [cytosol] <=> tRNA(Glu) [apicoplast]
619. T149: L-Phenylalanine [cytosol] + H+ [cytosol] <=> H+ [apicoplast] + L-Phenylalanine [apicoplast]
620. T92: Thiamin [cytosol_host] <=> Thiamin [cytosol]
621. T375: CMP [cytosol] <=> CMP [nucleus]
622. R02237_c: ATP [cytosol] + L-Glutamate [cytosol] + Dihydropteroate <=> Dihydrofolate + Orthophosphate [cytosol] + ADP [cytosol]
623. R01290_c: L-Homocysteine [cytosol] + L-Serine [cytosol] <=> L-Cystathionine + H2O [cytosol]
624. R03658_a: L-Lysine [apicoplast] + ATP [apicoplast] + tRNA(Lys) [apicoplast] <=> AMP [apicoplast] + L-Lysyl-tRNA [apicoplast] + Pyrophosphate [apicoplast]
625. Q00190_a: Chitin + H2O [apicoplast] <=> N-Acetyl-D-glucosaminide
626. T135: 2-Oxoglutarate [mitochondrion] + (S)-Malate [cytosol] <=> 2-Oxoglutarate [cytosol] + (S)-Malate [mitochondrion]
627. R05553_c: 4-Amino-4-deoxychorismate <=> Pyruvate [cytosol] + 4-Aminobenzoate [cytosol]
628. R02251_c: CoA [cytosol] + Triacylglycerol <=> 1,2-Diacyl-sn-glycerol [cytosol] + Acyl-CoA [cytosol]
629. R08193_c: N-Acetyl-D-glucosamine 6-phosphate <=> N-Acetyl-alpha-D-glucosamine 1-phosphate
630. T406: Ferriprotoporphyrin_IX [food_vacuole] <=> Ferriprotoporphyrin_IX [cytosol]
631. T187: Xenobiotic [cytosol] + ATP [cytosol] + H2O [cytosol] <=> Xenobiotic [cytosol_host] + Orthophosphate [cytosol] + ADP [cytosol]
632. R00899_a: Cys-Gly [apicoplast] + H2O [apicoplast] <=> Glycine [apicoplast] + L-Cysteine [apicoplast]
633. R00896_c: 2-Oxoglutarate [cytosol] + L-Cysteine [cytosol] <=> Mercaptopyruvate + L-Glutamate [cytosol]
634. R00943_c: Tetrahydrofolate [cytosol] + ATP [cytosol] + Formate [cytosol] <=> Orthophosphate [cytosol] + 10-Formyltetrahydrofolate + ADP [cytosol]
635. Q00192_a: NADPH [apicoplast] + D-Galactose [apicoplast] <=> NADP+ [apicoplast] + 3-Keto-beta-D-galactose
636. R04861_c: 3-Sulfinylpyruvate <=> Pyruvate [cytosol] + Sulfur dioxide
637. R01658_c: Isopentenyl diphosphate [cytosol] + Dimethylallyl diphosphate [cytosol] <=> Pyrophosphate [cytosol] + Geranyl diphosphate
638. T87: 4-Aminobenzoate [cytosol_host] <=> 4-Aminobenzoate [cytosol]
639. R02331_m: dUDP [mitochondrion] + ATP [mitochondrion] <=> ADP [mitochondrion] + dUTP [mitochondrion]
640. T303: tRNA(Thr) [cytosol] <=> tRNA(Thr) [mitochondrion]
641. Q00188_c: 0.0214 (9Z)-Hexadecenoyl-CoA [cytosol] + 0.3232 Palmitoyl-CoA [cytosol] + 0.1327 Stearoyl-CoA [cytosol] + 0.1233 Linoleoyl-CoA [cytosol] + 0.2482 Oleoyl-CoA [cytosol] <=> 0.8488 Acyl-CoA [cytosol]
642. R02749_c: 2-Deoxy-D-ribose 1-phosphate <=> 2-Deoxy-D-ribose 5-phosphate
643. T383: UMP [cytosol] <=> UMP [apicoplast]
644. R00181_c: AMP [cytosol] + H2O [cytosol] <=> NH3 [cytosol] + IMP [cytosol]
645. Q00153_v: Ferriprotoporphyrin_IX [food_vacuole] <=> Hemozoin
646. R01072_a: 5-Phosphoribosylamine + Pyrophosphate [apicoplast] + L-Glutamate [apicoplast] <=> 5-Phospho-alpha-D-ribose 1-diphosphate [apicoplast] + L-Glutamine [apicoplast] + H2O [apicoplast]
647. T128: H+ [food_vacuole] + Sterol [food_vacuole] <=> H+ [cytosol] + Sterol [cytosol]
648. R07761_c: NADPH [cytosol] + H+ [cytosol] + (2E)-Octadecenoyl-CoA <=> NADP+ [cytosol] + Stearoyl-CoA [cytosol]
649. T55: H+ [cytosol_host] + (S)-Lactate [cytosol_host] <=> (S)-Lactate [cytosol] + H+ [cytosol]
650. Q00047_c: Protein N(tau)-phospho-L-histidine + D-Fructose [cytosol] <=> Protein histidine + D-Fructose 6-phosphate [cytosol]
651. Q00145_c: H2O [cytosol] + 5'-Methylthioadenosine <=> 5'-methylthioinosine + NH3 [cytosol]
652. T16: L-Glutamate [cytosol_host] <=> L-Glutamate [cytosol]
653. R00936_c: Tetrahydrofolate [cytosol] + NAD+ [cytosol] <=> Dihydrofolate + H+ [cytosol] + NADH [cytosol]
654. T253: dTTP [cytosol] <=> dTTP [mitochondrion]
655. T23: L-Leucine [cytosol_host] <=> L-Leucine [cytosol]
656. T19: L-Tryptophan [cytosol_host] <=> L-Tryptophan [cytosol]
657. R01021_c: Choline [cytosol] + ATP [cytosol] <=> Choline phosphate + ADP [cytosol]
658. Q00101_c: H2O [cytosol] + (R)-S-Lactoylglutathione [cytosol] <=> active-glyoxalase-II [cytosol] + (R)-Lactate [cytosol] + Glutathione [cytosol]
659. R03655_a: L-Histidine [apicoplast] + ATP [apicoplast] + tRNA(His) [apicoplast] <=> AMP [apicoplast] + Pyrophosphate [apicoplast] + L-Histidyl-tRNA(His) [apicoplast]
660. R04494_c: N-Acetyl-D-glucosaminyldiphosphodolichol + UDP-N-acetyl-D-glucosamine [cytosol] <=> UDP [cytosol] + N,N'-Diacetylchitobiosyldiphosphodolichol
661. R01351_c: 1-Acylglycerol + H2O [cytosol] <=> Fatty acid [cytosol] + Glycerol [cytosol]
662. R00551_c: L-Arginine [cytosol] + H2O [cytosol] <=> L-Ornithine [cytosol] + Urea
663. T343: Selenite [cytosol_host] <=> Selenite [cytosol]
664. T213: L-Glutamate [food_vacuole] <=> L-Glutamate [cytosol]
665. R07456_c: L-Glutamine [cytosol] + D-Ribulose 5-phosphate + (2R)-2-Hydroxy-3-(phosphonooxy)-propanal [cytosol] <=> L-Glutamate [cytosol] + Pyridoxal phosphate
666. R03659_m: L-Methionine [mitochondrion] + ATP [mitochondrion] + tRNA(Met) [mitochondrion] <=> Pyrophosphate [mitochondrion] + AMP [mitochondrion] + L-Methionyl-tRNA [mitochondrion]
667. T136: S-Adenosyl-L-methionine [cytosol] <=> S-Adenosyl-L-methionine [mitochondrion]
668. R00200_a: Pyruvate [apicoplast] + ATP [apicoplast] <=> ADP [apicoplast] + Phosphoenolpyruvate [apicoplast]
669. T62: H+ [cytosol_host] + Pantothenate [cytosol_host] <=> Pantothenate [cytosol] + H+ [cytosol]
670. T385: ADP [cytosol] <=> ADP [mitochondrion]
671. R01624_a: Acetyl-CoA [apicoplast] + Acyl-carrier protein [apicoplast] <=> CoA [apicoplast] + Acetyl-[acyl-carrier protein] [apicoplast]
672. R04966_a: Tetradecanoyl-[acp] + NAD+ [apicoplast] <=> NADH [apicoplast] + trans-Tetradec-2-enoyl-[acp] [apicoplast] + H+ [apicoplast]
673. R01177_c: Acetyl-CoA [cytosol] + Butanoyl-CoA <=> CoA [cytosol] + 3-Oxohexanoyl-CoA
674. Q00168_n: 0.28 UTP [nucleus] + 0.26 GTP [nucleus] + 0.28 ATP [nucleus] + 0.18 CTP [nucleus] <=> Pyrophosphate [nucleus] + tRNA(Ile) [nucleus]
675. T64: Pyrophosphate [cytosol] + H+ [cytosol] <=> H+ [cytosol_host] + 2 Orthophosphate [cytosol]
676. R02236_c: Dihydrofolate + NADP+ [cytosol] <=> NADPH [cytosol] + Folate [cytosol] + H+ [cytosol]
677. Q00006_c: 2 H+ [cytosol] + Reduced ferredoxin [cytosol] <=> Hydrogen + Oxidized ferredoxin [cytosol]
678. Q00001_c: active-glutathione-reductase [cytosol] + NADP+ [cytosol] + 2 Glutathione [cytosol] <=> NADPH [cytosol] + H+ [cytosol] + Glutathione disulfide [cytosol]
679. Q00139_er: EtN-P6-ManAlpha1-2ManAlpha1-6ManAlpha1-4GlcN-PI-Palm [endoplasmic_reticulum] + EtN-P6-ManAlpha1-2ManAlpha1-2ManAlpha1-6ManAlpha1-4GlcN-PI-Palm [endoplasmic_reticulum] + Protein [endoplasmic_reticulum] <=> GPI-protein [endoplasmic_reticulum]
680. T72: Fe2+ [cytosol_host] <=> Fe2+ [cytosol]
681. T168: L-Serine [cytosol] <=> L-Serine [mitochondrion]
682. R04969_a: Hexadecanoyl-[acp] [apicoplast] + NAD+ [apicoplast] <=> NADH [apicoplast] + H+ [apicoplast] + trans-Hexadec-2-enoyl-[acp] [apicoplast]
683. T234: tRNA(Gln) [nucleus] <=> tRNA(Gln) [cytosol]
684. R04964_a: (R)-3-Hydroxydodecanoyl-[acp] [apicoplast] + NADP+ [apicoplast] <=> 3-Oxododecanoyl-[acp] + H+ [apicoplast] + NADPH [apicoplast]
685. R01827_c: (2R)-2-Hydroxy-3-(phosphonooxy)-propanal [cytosol] + D-Sedoheptulose 7-phosphate <=> D-Erythrose 4-phosphate + D-Fructose 6-phosphate [cytosol]
686. R00617_c: ATP [cytosol] + Thiamin monophosphate <=> Thiamin diphosphate [cytosol] + ADP [cytosol]
687. R00248_a: L-Glutamate [apicoplast] + NADP+ [apicoplast] + H2O [apicoplast] <=> H+ [apicoplast] + NADPH [apicoplast] + NH3 [apicoplast] + 2-Oxoglutarate [apicoplast]
688. T204: L-Phenylalanine [food_vacuole] <=> L-Phenylalanine [cytosol]
689. Q00092_m: 2'-Hydroxygenistein [mitochondrion] + Dimethylallyl diphosphate [mitochondrion] <=> Pyrophosphate [mitochondrion] + Licoisoflavone A [mitochondrion]
690. R02094_c: ATP [cytosol] + dTMP [cytosol] <=> ADP [cytosol] + dTDP [cytosol]
691. T117: ATP [cytosol] + H2O [cytosol] + Peptide [cytosol] <=> Peptide [endoplasmic_reticulum] + Orthophosphate [cytosol] + ADP [cytosol]
692. R07324_c: D-Glucose 6-phosphate <=> 1D-myo-Inositol 3-phosphate
693. R07384_c: O-1-Alk-1-enyl-2-acyl-sn-glycero-3-phosphoethanolamine + CMP [cytosol] <=> CDP-ethanolamine + 1-Alkenyl-2-acylglycerol
694. R00330_c: GDP [cytosol] + ATP [cytosol] <=> GTP [cytosol] + ADP [cytosol]
695. R03167_m: Lipid hydroperoxide [mitochondrion] + 2 Glutathione [mitochondrion] <=> Glutathione disulfide [mitochondrion] + Lipid [mitochondrion] + 2 H2O [mitochondrion]
696. R03664_a: tRNA(Trp) [apicoplast] + ATP [apicoplast] + L-Tryptophan [apicoplast] <=> AMP [apicoplast] + Pyrophosphate [apicoplast] + L-Tryptophanyl-tRNA(Trp) [apicoplast]
697. R00267_m: NADP+ [mitochondrion] + Isocitrate <=> NADPH [mitochondrion] + CO2 [mitochondrion] + 2-Oxoglutarate [mitochondrion] + H+ [mitochondrion]
698. Q00090_m: Genistein [mitochondrion] + Dimethylallyl diphosphate [mitochondrion] <=> Pyrophosphate [mitochondrion] + Wighteone [mitochondrion]
699. R00424_c: GTP [cytosol] + H2O [cytosol] <=> 2-Amino-4-hydroxy-6-(erythro-1,2,3-trihydroxypropyl)dihydropteridinetriphosphate + Formate [cytosol]
700. R00089_a: ATP [apicoplast] <=> Pyrophosphate [apicoplast] + 3',5'-Cyclic AMP [apicoplast]
701. R04429_a: NAD+ [apicoplast] + Butyryl-[acp] <=> NADH [apicoplast] + H+ [apicoplast] + But-2-enoyl-[acyl-carrier protein] [apicoplast]
702. R00405_m: CoA [mitochondrion] + ATP [mitochondrion] + Succinate <=> Orthophosphate [mitochondrion] + Succinyl-CoA [mitochondrion] + ADP [mitochondrion]
703. T263: ATP [cytosol] <=> ATP [apicoplast]
704. R01230_c: ATP [cytosol] + Xanthosine 5'-phosphate [cytosol] + NH3 [cytosol] <=> GMP [cytosol] + Pyrophosphate [cytosol] + AMP [cytosol]
705. T307: tRNA(Ala) [cytosol] <=> tRNA(Ala) [apicoplast]
706. R05002_c: beta-D-Mannosyldiacetylchitobiosyldiphosphodolichol + GDP-mannose [cytosol] <=> GDP [cytosol] + alpha-D-Mannosyl-beta-D-mannosyl-diacetylchitobiosyldiphosphodolichol
707. Q00100_m: Orthophosphate [mitochondrion] + H+-pumped [mitochondrion] + ADP [mitochondrion] <=> ATP [mitochondrion] + H2O [mitochondrion]
708. R00907_c: L-Alanine [cytosol] + 3-Oxopropanoate <=> beta-Alanine + Pyruvate [cytosol]
709. R05063_c: 2-Propylmalate + CoA [cytosol] <=> Acetyl-CoA [cytosol] + 2-Oxopentanoic acid + H2O [cytosol]
710. T251: dATP [cytosol] <=> dATP [mitochondrion]
711. T93: Lipoate [cytosol_host] <=> Lipoate [cytosol]
712. R03237_c: CTP [cytosol] + D-Tagatose 6-phosphate <=> D-Tagatose 1,6-bisphosphate + CDP [cytosol]
713. R03876_a: Protein lysine [apicoplast] + ATP [apicoplast] + Ubiquitin [apicoplast] <=> AMP [apicoplast] + Protein N-ubiquityllysine [apicoplast] + Pyrophosphate [apicoplast]